Reaction: H(+) + Trp-Met-Arg + 2 H2O = L-methionine + L-arginine + L-tryptophan
Mass and charge balanced.
Compounds:
- H(+) (MNXM1; mnx:PROTON), H, charge 1, SMILES [H+]
- Trp-Met-Arg (MNXM744942; chebi:164773), C22H33N7O4S, charge 0, SMILES CSCC[C@H](NC(=O)[C@@H](N)CC1=CNC2=C1C=CC=C2)C(=O)N[C@@H](CCCN=C(N)N)C(=O)O
- H2O (WATER; mnx:WATER), H2O, charge 0, SMILES [H]O[H]
- L-methionine (MNXM738804; chebi:57844), C5H11NO2S, charge 0, SMILES CSCC[C@H]([NH3+])C(=O)[O-]
- L-arginine (MNXM739527; chebi:32682), C6H15N4O2, charge 1, SMILES NC(=[NH2+])NCCC[C@H]([NH3+])C(=O)[O-]
- L-tryptophan (MNXM741553; chebi:57912), C11H12N2O2, charge 0, SMILES [NH3+][C@@H](CC1=CNC2=C1C=CC=C2)C(=O)[O-]

The same reaction in each source database:
- BiGG: L-Arginine + L-Methionine + L-Tryptophan = 2 H2O H2O + Tryptophanyl-Methionyl-Arginine
- VMH: 2 Water + Tryptophanyl-Methionyl-Arginine => L-arginine + L-methionine + L-tryptophan

Names: Metabolism (Formation/Degradation) of TrpMetArg

Source identifiers: BiGG TRPMETARGr, VMH TRPMETARGr
MetaNetX MNXR163079
